A drug

Properties:
Formula: C11H11ClN4O2. H2O
Exact mass: 284.0676
Mol weight: 284.70

Efficacy:
Sedative-hypnotic, Metabotropic glutamate receptor antagonist

Targets:
GRM5

Pathways of the targets:
Neuroactive ligand-receptor interaction (hsa04080)
Glutamatergic synapse (hsa04724)

Name of this drug: Fenobam (USAN)
KEGG drug D04155

Classification:
Target-based classification of drugs > G Protein-coupled receptors > Metabotropic glutamate receptor family > Glutamate (metabotropic) > GRM5

Cross-references:
CAS: 63540-28-3
PubChem: 47206101
LigandBox: D04155
